Pathway figure: Hypothesis on skeletal muscle adiponectin resistance in chronic heart failure
Paper: Adiponectin resistance in skeletal muscle: pathophysiological implications in chronic heart failure. Tahnee Sente, et al. J Cachexia Sarcopenia Muscle. 2016 Jun;7(3):261-274. PMC4864225, F3
Text mining of the figure suggests these Homo sapiens genes: ADIPOR1, FOXO1, SIRT1

Caption: Hypothesis on skeletal muscle adiponectin resistance in chronic heart failure. In chronic heart failure, insulin resistance is associated with decreased levels of phosphatidylinositol 3‐kinase/Akt/forkhead box protein O1 and a reduced expression of the adiponectin receptor AdipoR1. Skeletal muscle metabolic deficiency in chronic heart failure is corroborated by a deactivated adenosine monophosphate activated protein kinase/sirtuin 1/peroxisome proliferator‐activated receptor α pathway and down‐regulation of peroxisome proliferator‐activated receptor ƴ coactivator1 α, ultimately progressing to a state of skeletal muscle adiponectin resistance. This adiponectin resistance contributes to lipotoxicity, and further worsens insulin resistance. All these facets infer a disease process that eventually fulminates into skeletal muscle wasting.
